MNXR137521: Isomerase-for-keto-meroacid-2

Reaction: S-adenosyl-L-homocysteine (MNXM1102167) + keto-meroacid-2-ACP (MNXM12029) = S-adenosyl-L-methionine (MNXM1363767) + 19-keto-cis-41-C57oyl-ACP (MNXM9728)
Not balanced or not checked.

The same reaction in each source database:
- ModelSEED rxn13479 (Isomerase-for-keto-meroacid-2; ISOKMER2): S-Adenosyl-L-methionine + 19-keto-cis-41-C57oyl-ACP = S-Adenosyl-homocysteine + H+ + keto-meroacid-2-ACP
